Disease: STING-associated vasculopathy with onset in infancy
KEGG disease H01746
Category: Immune system disease

STING (stimulator of interferon genes)-associated vasculopathy with onset in infancy (SAVI) is a rare hereditary autoinflammatory disorder caused by gain-of-function mutations in TMEM173, the gene encoding the STING protein. It is considered that the mutations in the TMEM173 gene confer constitutive activation of STING and hypersensitivity to ligand stimulation, resulting in chronic activation of the STING-interferon pathway. Patients with SAVI have severe neonatal-onset small vessel vasculitis, which is expressed by telangiectatic ulcerative rashes in the limbs, earlobes, or nose, leading to microangiopathic thrombosis, vessel occlusion, and even risk of gangrene. Some SAVI patients may present chronic interstitial lung disease, which can be severe and lethal.

[Genes]
  STING1 (stimulator of interferon response cGAMP interactor 1)

[Pathways]
  Cytosolic DNA-sensing pathway (hsa04623)

[Networks]
  CGAS-STING signaling (nt06520)

[Classification]
  Pathway-based classification of diseases > Immune system > nt06520  CGAS-STING signaling

[Cross-references]
  OMIM: 615934

[References]
  Tarantino G et al. Lung Involvement in Children with Hereditary Autoinflammatory Disorders. Int J Mol Sci 17:E2111 (2016) doi:10.3390/ijms17122111
  Liu Y et al. Activated STING in a vascular and pulmonary syndrome. N Engl J Med 371:507-18 (2014) doi:10.1056/NEJMoa1312625
  Jeremiah N et al. Inherited STING-activating mutation underlies a familial inflammatory syndrome with lupus-like manifestations. J Clin Invest 124:5516-20 (2014) doi:10.1172/JCI79100
